Regulated entity: SF1
Type: protein
Organism: Homo sapiens
Identifier: Q15637
Protein name: Splicing factor 1

Curated causal relations that act on it:
- EGR1 (Early growth response protein 1) up-regulates the activity of SF1 by binding.
  Evidence (PMID 19106114; Mus musculus): GNRH1 induces expression of early growth response 1 (EGR1), which interacts with steroidogenic factor 1 (SF1) and paired-like homeodomain transcription factor 1 (PITX1) to regulate Lhb promoter activity.
- UHMK1 (Serine/threonine-protein kinase Kist) up-regulates SF1 by phosphorylation at Ser82 (NPEDRSPsPEPIYNS), Ser80 (PPNPEDRsPSPEPIY).
  Evidence (PMID 23175611; Homo sapiens; The effect has been demonstrated using Q15637-2): Sf1 is phosphorylated on serines 80 and 82 in vitro and in vivo. Kis can phosphorylate sf1f on serine 80 and 82 with a high efficiency that particularly relies on the anchoring of its uhm domain to sf1. Serine phosphorylation of a conserved ser80-pro81-ser82-pro83 motif rigidifies a long unstructured linker in the sf1 helix hairpin and slightly enhances rna binding.
  Evidence (PMID 16420481; Homo sapiens; The effect has been demonstrated using Q15637-2): Sf1 is phosphorylated on serines 80 and 82 in vitro and in vivo. Kis can phosphorylate sf1f on serine 80 and 82 with a high efficiency that particularly relies on the anchoring of its uhm domain to sf1. Serine phosphorylation of a conserved ser80-pro81-ser82-pro83 motif rigidifies a long unstructured linker in the sf1 helix hairpin and slightly enhances rna binding.
- PRKG1 (cGMP-dependent protein kinase 1) down-regulates the activity of SF1 by phosphorylation at Ser20 (PSKKRKRsRWNQDTM).
  Evidence (PMID 10449420; Rattus norvegicus, neuronal cell line): PKG phosphorylates SF1 at Ser20, which inhibits the SF1-U2AF65 interaction leading to a block of pre-spliceosome assembly. Mutation of Ser20 to Ala or Thr also inhibits the interaction with U2AF65, indicating that Ser20 is essential for binding.